suppressor of tumorigenicity protein 13
KEGG ortholog K09560
Symbol: ST13

Functional classification
  KEGG Orthology (KO) > Brite Hierarchies > Protein families: genetic information processing > Chaperones and folding catalysts
  KEGG Orthology (KO) > Brite Hierarchies > Protein families: genetic information processing > Membrane trafficking
  Chaperones and folding catalysts > Other chaperones and cochaperones > Others
  Membrane trafficking > Autophagy > Chaperone mediated autophagy (CMA) > Co-chaperones

Genes in model organisms
  Homo sapiens (human): ST13
  Mus musculus (house mouse): St13
  Drosophila melanogaster (fruit fly): HIP-R, HIP
  Caenorhabditis elegans (nematode): hip-1
  Arabidopsis thaliana (thale cress): TDX, HIP1
  Rattus norvegicus (rat): St13
  Danio rerio (zebrafish): st13
  Oryza sativa japonica (Japanese rice): 4327973, OsTDX

References
  Hohfeld J et al. Hip, a novel cochaperone involved in the eukaryotic Hsc70/Hsp40 reaction cycle. Cell 83:589-98 (1995) PMID:7585962
